Slc37a1, solute carrier family 37 (glucose-6-phosphate transporter), member 1 (Macaca mulatta)

Lipid-related gene in the LIPID MAPS Proteome Database (LMP013118). Gene ID 294321. UniProt Q66H72.

Alternate names: glycerol-3-phosphate transporter; solute carrier family 37 (glycerol-3-phosphate transporter), member 1;
Map Location: 20p12
GO function: transporter activity (IEA)
GO process: transmembrane transport (IEA)
GO component: integral component of membrane (IEA)
Domains: Major facilitator superfamily; Major facilitator superfamily domain; Sugar phosphate transporter